Pathway: L-arginine biosynthesis
Organism: Neisseria flavescens

Class: Amino-acid biosynthesis

Sub-pathway: L-arginine from L-ornithine and carbamoyl phosphate
Step 1 of 3: Ornithine carbamoyltransferase, gene argF, UniProt Q01323, EC 2.1.3.3
  carbamoyl phosphate + L-ornithine = L-citrulline + phosphate + H(+) [RHEA:19513]
  Location: Cytoplasm
